EC 4.2.1.1: carbonic anhydrase (BRENDA) (part 21 of 30)
Reaction: H2CO3 = CO2 + H2O

Sharma, A.; Bhattacharya, A. Enhanced biomimetic sequestration of CO2 into CaCO3 using purified carbonic anhydrase from indigenous bacterial strains (2010), J. Mol. Catal. B, 67, 122-128.
Organisms: Bos taurus, Micrococcus luteus, Micrococcus luteus 2, Micrococcus lylae, Pseudomonas fragi
Inhibitors (-): As3+ [Bos taurus, Micrococcus luteus, Micrococcus lylae, Pseudomonas fragi]; bicarbonate [Bos taurus, Micrococcus luteus, Micrococcus lylae, Pseudomonas fragi]; bromide [Micrococcus luteus, Micrococcus lylae, Pseudomonas fragi]; Ca2+ (25% inhibition at 0.2 mM) [Bos taurus, Micrococcus luteus, Micrococcus lylae, Pseudomonas fragi]; chloride [Bos taurus, Micrococcus luteus, Micrococcus lylae, Pseudomonas fragi]; Hg2+ [Bos taurus, Micrococcus luteus, Micrococcus lylae, Pseudomonas fragi]; Iodide [Micrococcus luteus, Micrococcus lylae, Pseudomonas fragi]; K+ (25% inhibition at 0.2 mM) [Bos taurus, Micrococcus luteus, Micrococcus lylae, Pseudomonas fragi]; Mg2+ (25% inhibition at 0.2 mM) [Bos taurus, Micrococcus luteus, Micrococcus lylae, Pseudomonas fragi]; Na+ (25% inhibition at 0.2 mM) [Bos taurus, Micrococcus luteus, Micrococcus lylae, Pseudomonas fragi]; nitrate [Bos taurus, Micrococcus luteus, Micrococcus lylae, Pseudomonas fragi]; Pb2+ [Bos taurus, Micrococcus luteus, Micrococcus lylae, Pseudomonas fragi]; sulfate [Bos taurus, Micrococcus luteus, Micrococcus lylae, Pseudomonas fragi]
Specific activity: 61 µmol/min/mg (purified enzyme, pH 8.3, 4°C) [Micrococcus luteus]; 66.5 µmol/min/mg (purified enzyme, pH 8.3, 4°C) [Micrococcus lylae]; 70.6 µmol/min/mg (purified enzyme, pH 8.3, 4°C) [Pseudomonas fragi]; 74.6 µmol/min/mg (purified enzyme, pH 8.3, 4°C) [Bos taurus]
Function: evaluation of efficiency of enzymes from Pseudomonas fragi, Micrococcus lylae, and Micrococcus luteus 2 compared to commercial Bos taurus carbonic anhydrase as biocatalysts in biomimetic sequestration of CO2 into CaCO3, the compared parameters are stability, inhibition rates by toxic metals, and pH dependency, overview. Indigenous carbonic anhydrases and their consortia exhibit enhanced CO2 sequestration competence compared to commercial bovine carbonic anhydrase [Bos taurus, Micrococcus luteus]; Pseudomonas fragi, Micrococcus lylae and Micrococcus luteus 2 along with a comparative evaluation of their efficiency compared to commercial Bis taurus carbonic anhydrase as biocatalysts in biomimetic sequestration of CO2 into CaCO3, aparameters are stability, inhibition rates by toxic metals, and pH dependency, overview. Indigenous CAs and their consortia exhibit enhanced CO2 sequestration competence compared to commercial bovine CA [Pseudomonas fragi, Micrococcus lylae]
Source tissue: commercial preparation [Bos taurus]
pH optimum: 8.3 (assay at) [Bos taurus, Micrococcus luteus, Pseudomonas fragi, Micrococcus lylae]
Temperature optimum: 4 °C (assay at) [Bos taurus, Micrococcus luteus, Pseudomonas fragi, Micrococcus lylae]
pH stability: 42%, 39% and 36% stability is observed at pH 8.0, pH 8.5, and pH 9.0, respectively for commercial bovine carbonic anhydrase following 6 h of incubation. After 3 h incubation at pH 7.0 and pH 7.5, bovin retains 81% and 75% residual activity, while 79%, 69%, 61%, stability is observed at pH 8.0, pH 8.5, and pH 9.0, respectively. Effect of pH and temperature as function of time on stability of carbonic anhydrases from different species, overview [Bos taurus]; effect of pH and temperature as function of time on stability of CAs from different species, overview [Micrococcus lylae]; the enzyme shows 78% stability along with 71% and 73% residual activity at pH 8.0 and pH 9.0, respectively, following 6 h of incubation, after 3 h of incubation 80% stability is observed between pH 7.5-9.0, effect of pH and temperature as function of time on stability of CAs from different species, overview [Micrococcus luteus]; 7-9 (the enzyme retains 88% residual activity at pH 8.0, 72% residual activity at pH 8.5, and 66% residual activity at pH 9.0 following 6 h of incubation, stable at 80% of maximal activity in the pH range pH 7.0-9.0 following 3 h of incubation, effect of pH and temperature as function of time on stability of carbonic anhydrases from different species, overview) [Pseudomonas fragi]
Thermal stability: effect of pH and temperature as function of time on stability of carbonic anhydrases from different species, overview [Bos taurus, Micrococcus luteus]; effect of pH and temperature as function of time on stability of CAs from different species, overview [Pseudomonas fragi]; the enzyme exhibits more than 80% stability between pH 7.0 and pH 8.0, while 68% and 57% are retained at pH 8.5 and pH 9.0 after 3 h of incubation. The enzyme retains 63%, 54% and 45% residual activity at pH 8.0, pH 8.5, and pH 9.0, respectively, following 6 h of incubation. Effect of pH and temperature as function of time on stability of CAs from different species, overview [Micrococcus lylae]; 35-45 °C (the purifed enzyme retains 38-54% after 6 h) [Bos taurus]; 35-45 °C (the purifed enzyme retains 40-51% after 6 h) [Micrococcus lylae]; 35-45 °C (the purifed enzyme retains 65-50% after 6 h) [Pseudomonas fragi]; 35-45 °C (the purifed enzyme retains 71-83% after 6 h) [Micrococcus luteus]
Application: environmental protection (the enzyme can be useful in biomimetic sequestration of CO2 into CaCO3 as a biological catalyst) [Bos taurus, Micrococcus luteus, Pseudomonas fragi, Micrococcus lylae]
Names used: carbonic anhydrase [Bos taurus, Micrococcus luteus, Pseudomonas fragi, Micrococcus lylae]

Fasseas, M.K.; Tsikou, D.; Flemetakis, E.; Katinakis, P. Molecular and biochemical analysis of the alpha class carbonic anhydrases in Caenorhabditis elegans (2011), Mol. Biol. Rep., 38, 1777-1785.
Organisms: Caenorhabditis elegans
Protein: six genes, cah-1, cah-2, cah-3, cah-4, cah-5, and cah-6, possibly encoding alpha class carbonic anhydrases
Natural substrates and products: H2CO3 <=> CO2 + H2O
Metals and ions: Zn2+ (required, isozymes CAH-3, CAH-4 and CAH-5 contain the three zinc-binding histidines that are important for enzyme activity, His94, His96, and His119, and also two ligands that provide a hydrogen bond to stabilize the zinc ion during catalysis, Gln-92 and Glu-117)
kcat: 685000 s-1 for CO2 (purified recombinant CAH-4a, pH 7.5, 4°C)
kcat/KM: 66.8 mM-1 s-1 for CO2 (purified recombinant CAH-4a, pH 7.5, 4°C)
Source tissue: real-time RT-PCR analysis reveals the temporal expression pattern of genes cah-1, cah-2, cah-3, cah-4, cah-5, and cah-6
Variants: RNAi by feeding is performed on wild-type worms for all genes, silencing of genes cah-3 and cah-4 reduces the life-span of the worms at 22°C, phenotypes, overview
pH optimum: 7.5 (assay at)
Temperature optimum: 4 °C (assay at)
Cloning: genes cah-1, cah-2, cah-3, cah-4, cah-5, and cah-6, real-time RT-PCR expression analysis, overview. Gene cah-3 is able to complement the function of Saccharomyces cerevisiae CA, NCE103, in vivo, expression in Saccharomyces cerevisiae wild-type strain CEN.PK2 and in mutant strain CEN.HE28-1A. Recombinant expression of His-tagged CAH-3, CAH-4a and CAH-5 in Escherichia coli strain BL21(DE3), but in vitro activity is only detectable for CAH-4a
Purification: recombinant isozymes CAH-3, CAH-4a and CAH-5 from Escherichia coli strain BL21(DE3) by nickel affinity chromatography
Names used: alpha class carbonic anhydrase

Dave, K.; Scozzafava, A.; Vullo, D.; Supuran, C.T.; Ilies, M.A. Pyridinium derivatives of histamine are potent activators of cytosolic carbonic anhydrase isoforms I, II and VII (2011), Org. Biomol. Chem., 9, 2790-2800.
Organisms: Homo sapiens
Natural substrates and products: H2CO3 <=> CO2 + H2O
Metals and ions: Zn2+ (active site bound and essential for catalysis, metalloenzyme)
Activators (+): 1-[2-(1H-imidazol-4-yl)-ethyl]-2,3,4,6-tetramethylpyridinium hexafluorophosphate; 1-[2-(1H-imidazol-4-yl)-ethyl]-2,4,6-trimethylpyridinium hexafluorophosphate; 1-[2-(1H-imidazol-4-yl)-ethyl]-2,4-dimethyl-6-phenylpyridinium hexafluorophosphate; 1-[2-(1H-imidazol-4-yl)-ethyl]-2,6-di-iso-propyl-4-methylpyridinium hexafluorophosphate; 1-[2-(1H-imidazol-4-yl)-ethyl]-2,6-di-iso-propyl-4-phenylpyridinium hexafluorophosphate; 1-[2-(1H-imidazol-4-yl)-ethyl]-2,6-di-n-butyl-4-methylpyridinium hexafluorophosphate; 1-[2-(1H-imidazol-4-yl)-ethyl]-2,6-di-n-butyl-4-phenylpyridinium hexafluorophosphate; 1-[2-(1H-imidazol-4-yl)-ethyl]-2,6-di-n-propyl-4-methylpyridinium hexafluorophosphate; 1-[2-(1H-imidazol-4-yl)-ethyl]-2,6-di-n-propyl-4-phenylpyridinium hexafluorophosphate; 1-[2-(1H-imidazol-4-yl)-ethyl]-2,6-diethyl-4-methylpyridinium hexafluorophosphate; 1-[2-(1H-imidazol-4-yl)-ethyl]-2,6-diethyl-4-phenylpyridinium hexafluorophosphate; 1-[2-(1H-imidazol-4-yl)-ethyl]-2,6-dimethyl-3,5-(nonane-1,9-diyl)pyridinium hexafluorophosphate; 1-[2-(1H-imidazol-4-yl)-ethyl]-2,6-dimethyl-4-phenylpyridinium hexafluorophosphate; 1-[2-(1H-imidazol-4-yl)-ethyl]-2,6-diphenyl-4-methylpyridinium hexafluorophosphate; 1-[2-(1H-imidazol-4-yl)-ethyl]-2-ethyl-4,6-dimethylpyridinium hexafluorophosphate; 1-[2-(1H-imidazol-4-yl)-ethyl]-2-ethyl-4,6-diphenylpyridinium hexafluorophosphate; 1-[2-(1H-imidazol-4-yl)-ethyl]-2-iso-propyl-4,6-dimethylpyridinium hexafluorophosphate; 1-[2-(1H-imidazol-4-yl)-ethyl]-2-iso-propyl-4,6-diphenylpyridinium hexafluorophosphate; 1-[2-(1H-imidazol-4-yl)-ethyl]-2-methyl-4,6-diphenylpyridinium hexafluorophosphate; 1-[2-(1H-imidazol-4-yl)-ethyl]-2-n-butyl -4,6 -dimethylpyridinium hexafluorophosphate; 1-[2-(1H-imidazol-4-yl)-ethyl]-2-n-butyl-4,6-diphenylpyridinium hexafluorophosphate; 1-[2-(1H-imidazol-4-yl)-ethyl]-2-n-propyl-4,6-dimethylpyridinium hexafluorophosphate; 1-[2-(1H-imidazol-4-yl)-ethyl]-2-n-propyl-4,6-diphenylpyridinium hexafluorophosphate; 4-[2-(4-dimethylaminophenyl)-vinyl]-1-[2-(1H-imidazol-4-yl)ethyl]-2,6-di-isopropylpyridinium hexafluorophosphate; histamine; activating effects on the cytosolic isozymes hCA I, hCA II, and hCA VII, competitive steady-state activation kinetics of the pyridinium histamine derivatives, KA values, overview
Localisation: cytosol (cytosolic isozymes hCA I, hCA II, and hCA VII)
pH optimum: 7.5 (assay at)
Temperature optimum: 25 °C (assay at)
Names used: carbonic anhydrase

Amata, O.; Marino, T.; Russo, N.; Toscano, M. Catalytic activity of a zeta-class zinc and cadmium containing carbonic anhydrase. Compared work mechanisms (2011), Phys. Chem. Chem. Phys., 13, 3468-3477.
Organisms: Conticribra weissflogii, Methanosarcina thermophila
Reaction and mechanism: H2CO3 = CO2 + H2O (reaction mechanism, model of the active site designed on the basis of the X-ray crystal structure, proposed for both metal ions similar reaction pathways consisting in the nucleophilic attack by the metal bound hydroxide to the carbon dioxide with bicarbonate formation, in a next internal rotation of this last fragment, and then in the formation of a species ready for the product removal, overview) [Methanosarcina thermophila, Conticribra weissflogii]
Natural substrates and products: H2CO3 <=> CO2 + H2O [Methanosarcina thermophila, Conticribra weissflogii]
Metals and ions: Cd2+ (replacement of zinc ion with cadmium does not entail significant differences in the catalytic performance of the enzyme) [Methanosarcina thermophila, Conticribra weissflogii]; Zn2+ (required for activity. Replacement of zinc ion with cadmium does not entail significant differences in the catalytic performance of the enzyme) [Methanosarcina thermophila, Conticribra weissflogii]
Function: evolution (carbonic anhydrase represents one of the most ancient proteins) [Methanosarcina thermophila, Conticribra weissflogii]
Names used: carbonic anhydrase [Methanosarcina thermophila, Conticribra weissflogii]; carbonic anhydrase cambialistic enzyme [Methanosarcina thermophila, Conticribra weissflogii]; CDCA1 [Methanosarcina thermophila]; the enzyme from Methanosorcina thermophila belongs to the gamma class carbonic anhydrases [Methanosarcina thermophila]; TWCA1 [Conticribra weissflogii]

Wang, M.; Sang, M.; Li, A.; Zhang, C.; Yang, Y. Effects of physical and chemical factors on carbonic anhydrase activity of Haematococcus pluvialis CG-11 (2010), Plant Physiol. Commun., 46, 701-706.
Organisms: Haematococcus lacustris, Haematococcus lacustris CG-11
Metals and ions: Zn2+ (required, increases the growth rate of the cells and the enzyme activity) [Haematococcus lacustris]
Activators (+): N2 (increases the growth rate of the cells and the enzyme activity) [Haematococcus lacustris]; Phosphorus (increases the growth rate of the cells and the enzyme activity) [Haematococcus lacustris]
Inhibitors (-): bicarbonate [Haematococcus lacustris]
Specific activity: 9.96 µmol/min/mg (in vivo activity with supply of compressed air with added 5% CO2 to the cell cultures, pH not specified in the publication, temperature not specified in the publication) [Haematococcus lacustris]; 62.32 µmol/min/mg (in vivo activity with supply of compressed air to the cell cultures, pH 9.0, with addition of HCO3-, pH not specified in the publication, temperature not specified in the publication) [Haematococcus lacustris]; 75.2 µmol/min/mg (in vivo activity with supply of compressed air to the cell cultures, pH not specified in the publication, temperature not specified in the publication) [Haematococcus lacustris]
Names used: carbonic anhydrase [Haematococcus lacustris]

Wandernoth, P.M.; Raubuch, M.; Mannowetz, N.; Becker, H.M.; Deitmer, J.W.; Sly, W.S.; Wennemuth, G. Role of carbonic anhydrase IV in the bicarbonate-mediated activation of murine and human sperm (2010), PLoS ONE, 5, e15061.
Organisms: Homo sapiens, Mus musculus, Mus musculus C57/BL6J
Function: malfunction (CA IV-/- mice show a 32.13% reduction in total carbonic anhydrase activity and reduced beat frequency compared to the wild-type) [Mus musculus]; physiological function (role of isozyme carbonic anhydrase IV in the bicarbonate-mediated activation of sperm, overview. Sperm respond to CO2 with an increase in beat frequency, an effect that can be inhibited by ethoxyzolamide. CA IV supplies sperm with HCO3-, which is necessary for stimulation of atypical sperm adenylyl cyclase and hence early activation of spermatozoa) [Mus musculus, Homo sapiens]
Localisation: cell surface (murine sperm possesses extracellular isozyme CA IV that is transferred to the sperm surface as the sperm pass through the epididymis, the transfer takes place in the corpus epididymidis) [Mus musculus]; extracellular (murine sperm possesses extracellular isozyme CA IV that is transferred to the sperm surface as the sperm pass through the epididymis, the transfer takes place in the corpus epididymidis) [Mus musculus]; intracellular [Homo sapiens]; plasma membrane (apical and basal plasma membrane of proximal tubuli) [Mus musculus]
Source tissue: epididymis (corpus and cauda) [Mus musculus]; kidney (apical and basal plasma membrane of proximal tubuli) [Mus musculus]; spermatozoon [Mus musculus, Homo sapiens]
Names used: CA IV [Mus musculus]; carbonic anhydrase IV [Mus musculus, Homo sapiens]

Zimmerman, S.; Domsic, J.F.; Tu, C.; Robbins, A.H.; McKenna, R.; Silverman, D.N.; Ferry, J.G. Role of Trp19 and Tyr200 in catalysis by the gamma-class carbonic anhydrase from Methanosarcina thermophila (2013), Arch. Biochem. Biophys., 529, 11-17.
Organisms: Methanosarcina thermophila
Protein: MSTHT_0588 (P40881)
Substrates and products: CO2 + H2O -> H2CO3
kcat: 5800 s-1 for CO2 (25°C, pH 7.5, mutant enzyme W19N); 6500 s-1 for CO2 (25°C, pH 7.5, mutant enzyme W19F); 7900 s-1 for CO2 (25°C, pH 7.5, mutant enzyme W19A); 32400 s-1 for CO2 (25°C, pH 7.5, wild-type enzyme); 79300 s-1 for CO2 (25°C, pH 7.5, mutant enzyme Y200S); 95000 s-1 for CO2 (25°C, pH 7.5, mutant enzyme Y200A); 120100 s-1 for CO2 (25°C, pH 7.5, mutant enzyme Y200F)
kcat/KM: 400 mM-1 s-1 for CO2 (25°C, pH 7.5, mutant enzyme W19F); 600 mM-1 s-1 for CO2 (25°C, pH 8.8, mutant enzyme W19F); 630 mM-1 s-1 for CO2 (25°C, pH 7.5, mutant enzyme W19N); 790 mM-1 s-1 for CO2 (25°C, pH 7.5, mutant enzyme W19A); 1300 mM-1 s-1 for CO2 (25°C, pH 8.8, mutant enzyme W19N); 1400 mM-1 s-1 for CO2 (25°C, pH 8.8, mutant enzyme W19A); 2000 mM-1 s-1 for CO2 (25°C, pH 7.5, wild-type enzyme); 3100 mM-1 s-1 for CO2 (25°C, pH 8.8, wild-type enzyme); 5900 mM-1 s-1 for CO2 (25°C, pH 7.5, mutant enzyme Y200S); 7000 mM-1 s-1 for CO2 (25°C, pH 7.5, mutant enzyme Y200A); 7100 mM-1 s-1 for CO2 (25°C, pH 7.5, mutant enzyme Y200F); 7900 mM-1 s-1 for CO2 (25°C, pH 8.8, mutant enzyme Y200F); 10200 mM-1 s-1 for CO2 (25°C, pH 8.8, mutant enzyme Y200S); 10300 mM-1 s-1 for CO2 (25°C, pH 8.8, mutant enzyme Y200A)
Variants: although Trp19 and Y200 are non-essential, they contribute to an extended active-site structure distant from the catalytic metal that fine tunes catalysis. Trp19 is important for both CO2/bicarbonate interconversion, and the proton transfer step of catalysis; W19A (kcat/km at pH 7.5 is 2.5fold lower than wild-type value, kcat/km at pH 8.8 is 2.2fold lower than wild-type value); W19F (kcat/km at pH 7.5 is 5fold lower than wild-type value, kcat/km at pH 8.8 is 5.2fold lower than wild-type value); W19N (kcat/km at pH 7.5 is 3.2fold lower than wild-type value, kcat/km at pH 8.8 is 2.4fold lower than wild-type value); Y200A (kcat/km at pH 7.5 is 3.5fold higher than wild-type value, kcat/km at pH 8.8 is 3.3fold higher than wild-type value); Y200F (kcat/km at pH 7.5 is 3.6fold higher than wild-type value, kcat/km at pH 8.8 is 2.5fold lower than wild-type value); Y200S (kcat/km at pH 7.5 is 3fold higher than wild-type value, kcat/km at pH 8.8 is 3.3fold higher than wild-type value)
Crystal structure: hanging-drop vapor diffusion technique

Innocenti, A.; Zimmerman. S.; Ferry, J.G.; Scozzafava, A.; Supuran, C.T. Carbonic anhydrase inhibitors. Inhibition of the zinc and cobalt gamma-class enzyme from the archaeon Methanosarcina thermophila with anions (2004), Bioorg. Med. Chem. Lett., 14, 3327-3331.
Organisms: Methanosarcina thermophila
Protein: MSTHT_0588 (P40881)
Metals and ions: the metal ion in the enzyme isolated directly from Methanosarcina thermophila is not been determined since only enzyme overproduced in Escherichia coli is characterized
Inhibitors (-): azide (weak inhibitor of the Zn(II)-substituted enzyme); Br-; Carbonate (weak inhibitor of the Zn(II)-substituted enzyme, best inhibitor of the Co(II)-substituted enzyme); CN- (best anion inhibitors for Zn2+-substituted enzyme are cyanate and hydrogen sulfide); CNO-; CO32-; Cyanate (best inhibitor of the Zn(II)-substituted enzyme); cyanide; HCO3-; HS- (best anion inhibitors for Zn2+-substituted enzyme are cyanate and hydrogen sulfide); HSO3-; hydrogen sulfide (best inhibitor of the Zn(II)-substituted enzyme); hydrogen sulfite (weak inhibitor of the Zn(II)-substituted enzyme); hydrogencarbonate (good inhibitor of the Co(II)-substituted enzyme); I-; fluoride, chloride, and sulfate do not inhibit the Zn2+-substituted enzyme and the Co2+-substituted enzyme appreciably; Zn(II)- and Co(II)-substituted enzymes show a very different behavior against anion inhibitors.The best Zn-Cam anion inhibitors are hydrogen sulfide and cyanate whereas thiocyanate, azide, carbonate, nitrite, and hydrogensulfite are weaker inhibitors. The inhibition of the Zn(II)-substituted enzyme by sulfide is puzzling since Cam is proposed to be located outside the cytoplasmic membrane where it is exposed to high levels of sulfide in the anaerobic environments. The best inhibitors of the Co(II)-substituted enzyme is carbonate, followed by nitrate and hydrogencarbonate. Fluoride, chloride, and sulfate do not inhibit either Zn(II)- or Co(II)-substituted enzyme appreciably up to concentrations of 200 mM. This lack of inhibition may represent an adaptation to marine environments high in chloride and sulfate; N3-; nitrate (good inhibitor of the Co(II)-substituted enzyme); nitrite (weak inhibitor of the Zn(II)-substituted enzyme); NO2-; NO3-; SCN-; thiocyanate (weak inhibitor of the Zn(II)-substituted enzyme)
Ki: 0.009 mM for CO32- (20°C, pH not specified in the publication, Co2+-substituted enzyme); 0.009 mM for Carbonate (Co(II)-substituted enzyme, pH and temperature not specified in the publication); 0.05 mM for HS- (20°C, pH not specified in the publication, Zn2+-substituted enzyme); 0.05 mM for hydrogen sulfide (Zn(II)-substituted enzyme, pH and temperature not specified in the publication); 0.09 mM for NO3- (20°C, pH not specified in the publication, Co2+-substituted enzyme); 0.09 mM for CNO- (20°C, pH not specified in the publication, Zn2+-substituted enzyme); 0.09 mM for nitrate (Co(II)-substituted enzyme, pH and temperature not specified in the publication); 0.09 mM for Cyanate (Zn(II)-substituted enzyme, pH and temperature not specified in the publication); 0.1 mM for HCO3- (20°C, pH not specified in the publication, Co2+-substituted enzyme); 0.1 mM for hydrogencarbonate (Co(II)-substituted enzyme, pH and temperature not specified in the publication); 0.68 mM for CN- (20°C, pH not specified in the publication, Zn2+-substituted enzyme); 0.68 mM for cyanide (Zn(II)-substituted enzyme, pH and temperature not specified in the publication); 1.8 mM for HSO3- (20°C, pH not specified in the publication, Co2+-substituted enzyme); 1.8 mM for hydrogen sulfite (Co(II)-substituted enzyme, pH and temperature not specified in the publication); 2 mM for HS- (20°C, pH not specified in the publication, Co2+-substituted enzyme); 2 mM for hydrogen sulfide (Co(II)-substituted enzyme, pH and temperature not specified in the publication); 4.7 mM for CNO- (20°C, pH not specified in the publication, Co2+-substituted enzyme); 4.7 mM for Cyanate (Co(II)-substituted enzyme, pH and temperature not specified in the publication); 4.9 mM for N3- (20°C, pH not specified in the publication, Co2+-substituted enzyme); 4.9 mM for azide (Co(II)-substituted enzyme, pH and temperature not specified in the publication); 5.3 mM for I- (20°C, pH not specified in the publication, Co2+-substituted enzyme); 5.3 mM for I- (Co(II)-substituted enzyme, pH and temperature not specified in the publication); 5.8 mM for N3- (20°C, pH not specified in the publication, Zn2+-substituted enzyme); 5.8 mM for azide (Zn(II)-substituted enzyme, pH and temperature not specified in the publication); 6.1 mM for SCN- (20°C, pH not specified in the publication, Co2+-substituted enzyme); 6.1 mM for thiocyanate (Co(II)-substituted enzyme, pH and temperature not specified in the publication); 6.7 mM for CO32- (20°C, pH not specified in the publication, Zn2+-substituted enzyme); 6.7 mM for Carbonate (Zn(II)-substituted enzyme, pH and temperature not specified in the publication); 6.8 mM for NO2- (20°C, pH not specified in the publication, Zn2+-substituted enzyme); 6.8 mM for nitrite (Zn(II)-substituted enzyme, pH and temperature not specified in the publication); 7 mM for SCN- (20°C, pH not specified in the publication, Zn2+-substituted enzyme); 7 mM for thiocyanate (Zn(II)-substituted enzyme, pH and temperature not specified in the publication); 7.3 mM for NO2- (20°C, pH not specified in the publication, Co2+-substituted enzyme); 7.3 mM for nitrite (Co(II)-substituted enzyme, pH and temperature not specified in the publication); 11.7 mM for HSO3- (20°C, pH not specified in the publication, Zn2+-substituted enzyme); 11.7 mM for hydrogen sulfite (Zn(II)-substituted enzyme, pH and temperature not specified in the publication); 22.2 mM for Br- (20°C, pH not specified in the publication, Co2+-substituted enzyme); 22.2 mM for Br- (Co(II)-substituted enzyme, pH and temperature not specified in the publication); 36.5 mM for NO3- (20°C, pH not specified in the publication, Zn2+-substituted enzyme); 36.5 mM for nitrate (Zn(II)-substituted enzyme, pH and temperature not specified in the publication); 42 mM for HCO3- (20°C, pH not specified in the publication, Zn2+-substituted enzyme); 42 mM for hydrogencarbonate (Zn(II)-substituted enzyme, pH and temperature not specified in the publication); 51.5 mM for CN- (20°C, pH not specified in the publication, Co2+-substituted enzyme)
Ki: 51.5 mM for cyanide (Co(II)-substituted enzyme, pH and temperature not specified in the publication); 160 mM for Br- (20°C, pH not specified in the publication, Zn2+-substituted enzyme); 160 mM for I- (20°C, pH not specified in the publication, Zn2+-substituted enzyme); 160 mM for Br- (Zn(II)-substituted enzyme, pH and temperature not specified in the publication); 160 mM for I- (Zn(II)-substituted enzyme, pH and temperature not specified in the publication)
Temperature optimum: 20 °C (assay at)

Innocenti, A.; Zimmerman, S.; Ferry, J.G.; Scozzafava, A.; Supuran, C.T. Carbonic anhydrase inhibitors. Inhibition of the beta-class enzyme from the methanoarchaeon Methanobacterium thermoautotrophicum (Cab) with anions (2004), Bioorg. Med. Chem. Lett., 14, 4563-4567.
Organisms: Methanothermobacter thermautotrophicus
Substrates and products: CO2 + H2O -> H2CO3
Inhibitors (-): Br-; CN-; CNO-; CO32-; HCO3-; HS-; HSO3-; I-; fluoride, chloride, and sulfate do not inhibit the enzyme appreciably; N3-; NO2-; NO3-; phenylarsonic acid; phenylboronic acid; SCN-; sulfamic acid; sulfamide
Ki: 0.2 mM for phenylboronic acid (20°C, pH not specified in the publication); 0.33 mM for phenylarsonic acid (20°C, pH not specified in the publication); 0.52 mM for SCN- (20°C, pH not specified in the publication); 0.7 mM for HS- (20°C, pH not specified in the publication); 7.8 mM for NO3- (20°C, pH not specified in the publication); 9.6 mM for CO32- (20°C, pH not specified in the publication); 11.2 mM for CNO- (20°C, pH not specified in the publication); 13.2 mM for I- (20°C, pH not specified in the publication); 27.8 mM for CN- (20°C, pH not specified in the publication); 42.1 mM for Br- (20°C, pH not specified in the publication); 44 mM for sulfamic acid (20°C, pH not specified in the publication); 44.8 mM for NO2- (20°C, pH not specified in the publication); 44.9 mM for HCO3- (20°C, pH not specified in the publication); 45.1 mM for HSO3- (20°C, pH not specified in the publication); 55.7 mM for N3- (20°C, pH not specified in the publication); 103 mM for sulfamide (20°C, pH not specified in the publication)
Temperature optimum: 20 °C (assay at)

Zimmerman, S.; Innocenti, A.; Casini, A.; Ferry, J.G.; Scozzafava, A.; Supuran, C.T. Carbonic anhydrase inhibitors. Inhibition of the prokariotic beta and gamma-class enzymes from Archaea with sulfonamides (2004), Bioorg. Med. Chem. Lett., 14, 6001-6006.
Organisms: Methanosarcina thermophila, Methanothermobacter thermautotrophicus
Protein: MSTHT_0588 (P40881) [Methanosarcina thermophila]
Inhibitors (-): 1,5-bis[amino(dihydroxy)-lambda4-sulfanyl]-2,3-dichlorobenzene [Methanosarcina thermophila, Methanothermobacter thermautotrophicus]; 1-[4-[amino(dihydroxy)-lambda4-sulfanyl]phenyl]ethanamine [Methanosarcina thermophila, Methanothermobacter thermautotrophicus]; 1-[4-[amino(dihydroxy)-lambda4-sulfanyl]phenyl]methanamine [Methanosarcina thermophila, Methanothermobacter thermautotrophicus]; 2,4-bis[amino(dihydroxy)-lamba4-sulfanyl]-5-(trifluoromethyl)aniline [Methanosarcina thermophila, Methanothermobacter thermautotrophicus]; 2,4-bis[amino(dihydroxy)-lambda4-sulfanyl]-5-chloroaniline [Methanosarcina thermophila, Methanothermobacter thermautotrophicus]; 3-[amino(dihydroxy)-lambda4-sulfanyl]aniline [Methanosarcina thermophila, Methanothermobacter thermautotrophicus]; 4-amino-N-(4-sulfamoylbenzyl)benzenesulfonamide [Methanosarcina thermophila, Methanothermobacter thermautotrophicus]; 4-[amino(dihydroxy)-lambda4-sulfanyl]-2-bromoaniline [Methanosarcina thermophila, Methanothermobacter thermautotrophicus]; 4-[amino(dihydroxy)-lambda4-sulfanyl]-2-chloroaniline [Methanosarcina thermophila, Methanothermobacter thermautotrophicus]; 4-[amino(dihydroxy)-lambda4-sulfanyl]-2-fluoroaniline [Methanosarcina thermophila, Methanothermobacter thermautotrophicus]; 4-[amino(dihydroxy)-lambda4-sulfanyl]-2-iodoaniline [Methanosarcina thermophila, Methanothermobacter thermautotrophicus]; acetazolamide [Methanosarcina thermophila, Methanothermobacter thermautotrophicus]; celecoxib [Methanosarcina thermophila, Methanothermobacter thermautotrophicus]; dorzolamide [Methanosarcina thermophila, Methanothermobacter thermautotrophicus]; ethoxzolamide [Methanosarcina thermophila, Methanothermobacter thermautotrophicus]; methazolamide [Methanosarcina thermophila, Methanothermobacter thermautotrophicus]; sulfamic acid [Methanosarcina thermophila, Methanothermobacter thermautotrophicus]; sulfamide [Methanosarcina thermophila, Methanothermobacter thermautotrophicus]; sulfanilamide [Methanosarcina thermophila, Methanothermobacter thermautotrophicus]; topiramate [Methanosarcina thermophila, Methanothermobacter thermautotrophicus]; valdecoxib [Methanosarcina thermophila, Methanothermobacter thermautotrophicus]; [4-[amino(dihydroxy)-lambda4-sulfanyl]phenyl]hydrazine [Methanosarcina thermophila, Methanothermobacter thermautotrophicus]
Ki: 0.000063 mM for acetazolamide (20°C, pH not specified in the publication, Zn2+-containing enzyme) [Methanosarcina thermophila]; 0.000096 mM for sulfamic acid (20°C, pH not specified in the publication, Zn2+-containing enzyme) [Methanosarcina thermophila]; 0.00012 mM for topiramate (20°C, pH not specified in the publication, Co2+-containing enzyme) [Methanosarcina thermophila]; 0.00012 mM for 2,4-bis[amino(dihydroxy)-lambda4-sulfanyl]-5-chloroaniline (20°C, pH not specified in the publication, Zn2+-containing enzyme) [Methanosarcina thermophila]; 0.00013 mM for valdecoxib (20°C, pH not specified in the publication, Zn2+-containing enzyme) [Methanosarcina thermophila]; 0.00014 mM for methazolamide (20°C, pH not specified in the publication, Zn2+-containing enzyme) [Methanosarcina thermophila]; 0.00014 mM for celecoxib (20°C, pH not specified in the publication, Zn2+-containing enzyme) [Methanosarcina thermophila]; 0.00014 mM for 4-[amino(dihydroxy)-lambda4-sulfanyl]-2-chloroaniline (20°C, pH not specified in the publication, Zn2+-containing enzyme) [Methanosarcina thermophila]; 0.00015 mM for 1,5-bis[amino(dihydroxy)-lambda4-sulfanyl]-2,3-dichlorobenzene (20°C, pH not specified in the publication, Co2+-containing enzyme) [Methanosarcina thermophila]; 0.00017 mM for methazolamide (20°C, pH not specified in the publication, Co2+-containing enzyme) [Methanosarcina thermophila]; 0.00017 mM for 3-[amino(dihydroxy)-lambda4-sulfanyl]aniline (20°C, pH not specified in the publication, Zn2+-containing enzyme) [Methanosarcina thermophila]; 0.00018 mM for 4-amino-N-(4-sulfamoylbenzyl)benzenesulfonamide (20°C, pH not specified in the publication, Zn2+-containing enzyme) [Methanosarcina thermophila]; 0.00019 mM for 1,5-bis[amino(dihydroxy)-lambda4-sulfanyl]-2,3-dichlorobenzene (20°C, pH not specified in the publication, Zn2+-containing enzyme) [Methanosarcina thermophila]; 0.0002 mM for ethoxzolamide (20°C, pH not specified in the publication, Zn2+-containing enzyme) [Methanosarcina thermophila]; 0.00022 mM for [4-[amino(dihydroxy)-lambda4-sulfanyl]phenyl]hydrazine (20°C, pH not specified in the publication, Co2+-containing enzyme) [Methanosarcina thermophila]; 0.00024 mM for valdecoxib (20°C, pH not specified in the publication, Co2+-containing enzyme) [Methanosarcina thermophila]; 0.00025 mM for sulfanilamide (20°C, pH not specified in the publication, Zn2+-containing enzyme) [Methanosarcina thermophila]; 0.00027 mM for 1-[4-[amino(dihydroxy)-lambda4-sulfanyl]phenyl]ethanamine (20°C, pH not specified in the publication, Zn2+-containing enzyme) [Methanosarcina thermophila]; 0.00028 mM for 4-[amino(dihydroxy)-lambda4-sulfanyl]-2-bromoaniline (20°C, pH not specified in the publication, Co2+-containing enzyme) [Methanosarcina thermophila]; 0.00028 mM for 4-[amino(dihydroxy)-lambda4-sulfanyl]-2-iodoaniline (20°C, pH not specified in the publication, Zn2+-containing enzyme) [Methanosarcina thermophila]; 0.00035 mM for 1-[4-[amino(dihydroxy)-lambda4-sulfanyl]phenyl]methanamine (20°C, pH not specified in the publication, Zn2+-containing enzyme) [Methanosarcina thermophila]; 0.00041 mM for dorzolamide (20°C, pH not specified in the publication, Zn2+-containing enzyme) [Methanosarcina thermophila]; 0.00061 mM for 2,4-bis[amino(dihydroxy)-lambda4-sulfanyl]-5-chloroaniline (20°C, pH not specified in the publication, Co2+-containing enzyme) [Methanosarcina thermophila]; 0.00066 mM for 4-[amino(dihydroxy)-lambda4-sulfanyl]-2-iodoaniline (20°C, pH not specified in the publication, Co2+-containing enzyme) [Methanosarcina thermophila]; 0.00074 mM for ethoxzolamide (20°C, pH not specified in the publication, Co2+-containing enzyme) [Methanosarcina thermophila]; 0.00074 mM for 4-[amino(dihydroxy)-lambda4-sulfanyl]-2-chloroaniline (20°C, pH not specified in the publication, Co2+-containing enzyme) [Methanosarcina thermophila]; 0.00083 mM for 2,4-bis[amino(dihydroxy)-lamba4-sulfanyl]-5-(trifluoromethyl)aniline (20°C, pH not specified in the publication, Zn2+-containing enzyme) [Methanosarcina thermophila]
Ki: 0.00095 mM for 2,4-bis[amino(dihydroxy)-lamba4-sulfanyl]-5-(trifluoromethyl)aniline (20°C, pH not specified in the publication, Co2+-containing enzyme) [Methanosarcina thermophila]; 0.00097 mM for 4-[amino(dihydroxy)-lambda4-sulfanyl]-2-fluoroaniline (20°C, pH not specified in the publication, Zn2+-containing enzyme) [Methanosarcina thermophila]; 0.00101 mM for celecoxib (20°C, pH not specified in the publication, Co2+-containing enzyme) [Methanosarcina thermophila]; 0.00102 mM for topiramate (20°C, pH not specified in the publication, Zn2+-containing enzyme) [Methanosarcina thermophila]; 0.00124 mM for 3-[amino(dihydroxy)-lambda4-sulfanyl]aniline (20°C, pH not specified in the publication, Co2+-containing enzyme) [Methanosarcina thermophila]; 0.0013 mM for 1-[4-[amino(dihydroxy)-lambda4-sulfanyl]phenyl]ethanamine (20°C, pH not specified in the publication, Co2+-containing enzyme) [Methanosarcina thermophila]; 0.00143 mM for acetazolamide (20°C, pH not specified in the publication, Co2+-containing enzyme) [Methanosarcina thermophila]; 0.00171 mM for dorzolamide (20°C, pH not specified in the publication, Co2+-containing enzyme) [Methanosarcina thermophila]; 0.00172 mM for 4-[amino(dihydroxy)-lambda4-sulfanyl]-2-bromoaniline (20°C, pH not specified in the publication, Zn2+-containing enzyme) [Methanosarcina thermophila]; 0.0022 mM for [4-[amino(dihydroxy)-lambda4-sulfanyl]phenyl]hydrazine (20°C, pH not specified in the publication, Zn2+-containing enzyme) [Methanosarcina thermophila]; 0.00336 mM for sulfamic acid (20°C, pH not specified in the publication, Co2+-containing enzyme) [Methanosarcina thermophila]; 0.00393 mM for sulfanilamide (20°C, pH not specified in the publication, Co2+-containing enzyme) [Methanosarcina thermophila]; 0.0042 mM for 4-[amino(dihydroxy)-lambda4-sulfanyl]-2-fluoroaniline (20°C, pH not specified in the publication, Co2+-containing enzyme) [Methanosarcina thermophila]; 0.00535 mM for ethoxzolamide (20°C, pH not specified in the publication) [Methanothermobacter thermautotrophicus]; 0.00596 mM for sulfamide (20°C, pH not specified in the publication, Co2+-containing enzyme) [Methanosarcina thermophila]; 0.00636 mM for 4-amino-N-(4-sulfamoylbenzyl)benzenesulfonamide (20°C, pH not specified in the publication, Co2+-containing enzyme) [Methanosarcina thermophila]; 0.0085 mM for 1-[4-[amino(dihydroxy)-lambda4-sulfanyl]phenyl]methanamine (20°C, pH not specified in the publication, Co2+-containing enzyme) [Methanosarcina thermophila]; 0.012 mM for acetazolamide (20°C, pH not specified in the publication) [Methanothermobacter thermautotrophicus]; 0.0143 mM for 3-[amino(dihydroxy)-lambda4-sulfanyl]aniline (20°C, pH not specified in the publication) [Methanothermobacter thermautotrophicus]; 0.0235 mM for topiramate (20°C, pH not specified in the publication) [Methanothermobacter thermautotrophicus]; 0.0257 mM for 1-[4-[amino(dihydroxy)-lambda4-sulfanyl]phenyl]ethanamine (20°C, pH not specified in the publication) [Methanothermobacter thermautotrophicus]; 0.0285 mM for 1-[4-[amino(dihydroxy)-lambda4-sulfanyl]phenyl]methanamine (20°C, pH not specified in the publication) [Methanothermobacter thermautotrophicus]; 0.0307 mM for dorzolamide (20°C, pH not specified in the publication) [Methanothermobacter thermautotrophicus]; 0.032 mM for methazolamide (20°C, pH not specified in the publication) [Methanothermobacter thermautotrophicus]; 0.0385 mM for celecoxib (20°C, pH not specified in the publication) [Methanothermobacter thermautotrophicus]; 0.05 mM for 2,4-bis[amino(dihydroxy)-lamba4-sulfanyl]-5-(trifluoromethyl)aniline (20°C, pH not specified in the publication) [Methanothermobacter thermautotrophicus]; 0.0524 mM for 4-amino-N-(4-sulfamoylbenzyl)benzenesulfonamide (20°C, pH not specified in the publication) [Methanothermobacter thermautotrophicus]; 0.0534 mM for 4-[amino(dihydroxy)-lambda4-sulfanyl]-2-fluoroaniline (20°C, pH not specified in the publication) [Methanothermobacter thermautotrophicus]; 0.0578 mM for sulfanilamide (20°C, pH not specified in the publication) [Methanothermobacter thermautotrophicus]